Organism: Homo sapiens
Source: Lambert2018, tfcat annot

Members (12):
1. BDP1, BTAF1, GTF2H1, GTF2H4, NFYB, SUB1, TAF1C, TAF2, TAF3, TAF6, TAF7, TAF9

Category: Basal TF;TF Gene;TF PPI